Candidate Homo sapiens genes, from OCR of the figure and alias matching: CYP46A1, H1-3, CYP27A1, CYP7B1, HSD3B7, SLC27A5, EHHADH, LBP, CYP39A1, AMACR, ACOX2, DBP, COA1, LAT, SI
Candidate Mus musculus genes, from OCR of the figure and alias matching: Cyp46a1, H13, Cyp27a1, Cyp7b1, Hsd3b7, Slc27a5, Ehhadh, Lbp, oh, Pd, Cyp39a1, Amacr, Acox2, Dbp, Lat

Caption: Abbreviated versions of the cerebral 24-hydroxylase (left) and acidic (right) pathways of bile acid biosynthesis. Enzymes, metabolites, and reactions of the 24-hydroxylase pathway are indicated in blue, those of the acidic pathway are in green. Enzymes/genes expressed in the brain, and metabolites observed, in CSF are in bold. CoA intermediates are observed as the unconjugated acids in CSF. Italics indicate that the named structure is one of a number of possibilities. The broken arrows indicate a reaction leading to elimination of C-27. Thick coloured arrows pointing upwards or downwards indicate significant positive or negative correlations even when the confounding variables are considered. Red triangles indicate significance ignoring confounding variables, in at least one of the two studies. The full stereochemistry and numbering system for cholesterol is indicated. Abbreviated structures are shown for other sterols ignoring ring-stereochemistry.
Paper: The Cerebrospinal Fluid Profile of Cholesterol Metabolites in Parkinson’s Disease and Their Association With Disease State and Clinical Features. William J. Griffiths, et al. Front Aging Neurosci. 2021;13:685594. PMC8435905, F1
Pathway figure: Cerebrospinal Fluid Profile of Cholesterol Metabolites in Parkinson’s Disease and Their Association With Disease State and Clinical Features
